Cyclic AMP (part 4 of 5)
Homo sapiens, Comparative Toxicogenomics Database, MeSH D000242

- Dipyridamole promotes the reaction [IL1B protein results in increased abundance of Cyclic AMP] (PMID 8904084)
- Ibuprofen inhibits the reaction [IL1B protein results in increased abundance of Cyclic AMP] (PMID 17709599)
- IL1B protein results in increased abundance of Cyclic AMP (PMID 17709599, 8904084)
- KT 5720 inhibits the reaction [Dipyridamole promotes the reaction [IL1B protein results in increased abundance of Cyclic AMP]] (PMID 8904084)
- KT 5823 inhibits the reaction [Dipyridamole promotes the reaction [IL1B protein results in increased abundance of Cyclic AMP]] (PMID 8904084)
- Rolipram promotes the reaction [IL1B protein results in increased abundance of Cyclic AMP] (PMID 8904084)
- IL4 protein results in increased chemical synthesis of Cyclic AMP (PMID 12230500)
- Ketoconazole inhibits the reaction [IL4 protein results in increased chemical synthesis of Cyclic AMP] (PMID 12230500)
- [Etoposide co-treated with Cyclic AMP] results in increased expression of JUN mRNA (PMID 10711420)
- LEP protein results in increased abundance of Cyclic AMP (PMID 11342529)
- DDT inhibits the reaction [LHB protein results in increased abundance of Cyclic AMP] (PMID 33638691)
- LHB protein affects the secretion of Cyclic AMP (PMID 23071612)
- [LHB protein affects the secretion of Cyclic AMP] which results in increased secretion of Progesterone (PMID 23071612)
- [LHB protein co-treated with 1-Methyl-3-isobutylxanthine] results in increased abundance of Cyclic AMP (PMID 23071612)
- LHB protein results in increased abundance of Cyclic AMP (PMID 33638691)
- [acetyl methyl tetramethyl tetralin co-treated with Cyclic AMP] results in decreased expression of MC2R mRNA (PMID 23084589)
- Zalcitabine inhibits the reaction [Cyclic AMP results in increased phosphorylation of NDUFB11 protein] (PMID 17904600)
- Zidovudine inhibits the reaction [Cyclic AMP results in increased phosphorylation of NDUFB11 protein] (PMID 17904600)
- [7-benzylidenenaltrexone binds to and results in decreased activity of OPRM1 protein] which results in increased expression of Cyclic AMP (PMID 11413242)
- [chlornaltrexamine binds to and results in decreased activity of OPRM1 protein] which results in increased expression of Cyclic AMP (PMID 11413242)
- [clocinnamox binds to and results in decreased activity of OPRM1 protein] which results in increased expression of Cyclic AMP (PMID 11413242)
- [nalmefene binds to and results in decreased activity of OPRM1 protein] which results in increased expression of Cyclic AMP (PMID 11413242)
- [[Naloxone binds to and results in decreased activity of OPRM1 protein] which co-treated with Morphine] results in increased expression of Cyclic AMP (PMID 11413242)
- [[Naltrexone binds to and results in decreased activity of OPRM1 protein] which co-treated with Morphine] results in increased expression of Cyclic AMP (PMID 11413242)
- Cyclic AMP inhibits the reaction [PDE10A protein results in increased hydrolysis of Cyclic GMP] (PMID 10373451)
- Cyclic GMP inhibits the reaction [PDE10A protein results in increased hydrolysis of Cyclic AMP] (PMID 10373451)
- Dipyridamole inhibits the reaction [PDE10A protein results in increased hydrolysis of Cyclic AMP] (PMID 10373451)
- PDE10A protein results in increased hydrolysis of Cyclic AMP (PMID 10373451)
- PDE11A protein results in increased hydrolysis of Cyclic AMP (PMID 10725373)
- [Bresol results in decreased activity of PDE4B protein] which results in increased abundance of Cyclic AMP (PMID 21854221)
- 1-Methyl-3-isobutylxanthine inhibits the reaction [PDE7A protein results in increased hydrolysis of Cyclic AMP] (PMID 10618442)
- Dipyridamole inhibits the reaction [PDE7A protein results in increased hydrolysis of Cyclic AMP] (PMID 10618442)
- Papaverine inhibits the reaction [PDE7A protein results in increased hydrolysis of Cyclic AMP] (PMID 10618442)
- PDE7A protein results in increased hydrolysis of Cyclic AMP (PMID 10618442, 10814504)
- SCH 51866 inhibits the reaction [PDE7A protein results in increased hydrolysis of Cyclic AMP] (PMID 10618442)
- 1-Methyl-3-isobutylxanthine inhibits the reaction [PDE7B protein results in increased hydrolysis of Cyclic AMP] (PMID 10814504, 10872825)
- Dipyridamole inhibits the reaction [PDE7B protein results in increased hydrolysis of Cyclic AMP] (PMID 10814504, 10872825)
- E 4021 inhibits the reaction [PDE7B protein results in increased hydrolysis of Cyclic AMP] (PMID 10814504)
- PDE7B protein results in increased hydrolysis of Cyclic AMP (PMID 10814504, 10872825)
- SCH 51866 inhibits the reaction [PDE7B protein results in increased hydrolysis of Cyclic AMP] (PMID 10814504)
- vinpocetine inhibits the reaction [PDE7B protein results in increased hydrolysis of Cyclic AMP] (PMID 10814504)
- Dipyridamole inhibits the reaction [PDE8A protein results in increased metabolism of Cyclic AMP] (PMID 12681444)
- E 4021 inhibits the reaction [PDE8A protein results in increased metabolism of Cyclic AMP] (PMID 12681444)
- PDE8A protein results in increased metabolism of Cyclic AMP (PMID 12681444)
- 9-(2-hydroxy-3-nonyl)adenine inhibits the reaction [PDE8B protein results in increased metabolism of Cyclic AMP] (PMID 12681444)
- Dipyridamole inhibits the reaction [PDE8B protein results in increased hydrolysis of Cyclic AMP] (PMID 9784418)
- Dipyridamole inhibits the reaction [PDE8B protein results in increased metabolism of Cyclic AMP] (PMID 12681444)
- E 4021 inhibits the reaction [PDE8B protein results in increased metabolism of Cyclic AMP] (PMID 12681444)
- PDE8B protein results in increased hydrolysis of Cyclic AMP (PMID 9784418)
- PDE8B protein results in increased metabolism of Cyclic AMP (PMID 12681444)
- Sildenafil Citrate inhibits the reaction [PDE8B protein results in increased metabolism of Cyclic AMP] (PMID 12681444)
- PDE9A protein results in increased hydrolysis of Cyclic AMP (PMID 9624146)
- PEBP1 protein promotes the reaction [Isoproterenol results in increased abundance of Cyclic AMP] (PMID 26670611)
- Cadmium inhibits the reaction [[Medroxyprogesterone Acetate co-treated with Cyclic AMP] results in increased expression of PGR mRNA] (PMID 39892737)
- [Medroxyprogesterone Acetate co-treated with Cyclic AMP] results in increased expression of PGR mRNA (PMID 39892737)
- [PRKACB protein mutant form affects the susceptibility to Cyclic AMP] results in decreased stability of [PRKACB protein mutant form binds to PKIA protein] (PMID 29669941)
- PRKACB protein mutant form affects the susceptibility to Cyclic AMP (PMID 29669941)
- [PRKACB protein mutant form affects the susceptibility to Cyclic AMP] results in decreased stability of [PRKACB protein mutant form binds to PRKAR1A protein] (PMID 29669941)
- 2-hydroxyestradiol promotes the reaction [[Medroxyprogesterone Acetate co-treated with Cyclic AMP] results in increased expression of PRL mRNA] (PMID 32781018)
- 2-methyl-2H-pyrazole-3-carboxylic acid (2-methyl-4-o-tolylazophenyl)amide inhibits the reaction [Kynurenine promotes the reaction [[Medroxyprogesterone Acetate co-treated with Cyclic AMP] results in increased expression of PRL mRNA]] (PMID 32781018)
- 2-methyl-2H-pyrazole-3-carboxylic acid (2-methyl-4-o-tolylazophenyl)amide inhibits the reaction [[Medroxyprogesterone Acetate co-treated with Cyclic AMP] results in increased expression of PRL mRNA] (PMID 32781018)
- 2-methyl-2H-pyrazole-3-carboxylic acid (2-methyl-4-o-tolylazophenyl)amide inhibits the reaction [Tryptophan promotes the reaction [[Medroxyprogesterone Acetate co-treated with Cyclic AMP] results in increased expression of PRL mRNA]] (PMID 32781018)
- 4-hydroxyestradiol promotes the reaction [[Medroxyprogesterone Acetate co-treated with Cyclic AMP] results in increased expression of PRL mRNA] (PMID 32781018)
- Cadmium inhibits the reaction [[Medroxyprogesterone Acetate co-treated with Cyclic AMP] results in increased expression of PRL mRNA] (PMID 39892737)
- Cadmium inhibits the reaction [[Medroxyprogesterone Acetate co-treated with Cyclic AMP] results in increased expression of PRL protein] (PMID 39892737)
- Cannabidiol inhibits the reaction [[Medroxyprogesterone Acetate co-treated with Cyclic AMP] results in increased expression of PRL mRNA] (PMID 31953017)
- [Cyclic AMP co-treated with Estradiol co-treated with Progesterone] results in increased expression of PRL mRNA (PMID 32446389)
- Kynurenine promotes the reaction [[Medroxyprogesterone Acetate co-treated with Cyclic AMP] results in increased expression of PRL mRNA] (PMID 32781018)
- [Medroxyprogesterone Acetate co-treated with Cyclic AMP] results in increased expression of PRL mRNA (PMID 31953017, 32781018)
- [Medroxyprogesterone Acetate co-treated with Cyclic AMP] results in increased expression of PRL protein (PMID 39892737)
- Tryptophan promotes the reaction [[Medroxyprogesterone Acetate co-treated with Cyclic AMP] results in increased expression of PRL mRNA] (PMID 32781018)
- PROK1 protein affects the susceptibility to Cyclic AMP (PMID 21546446)
- [Dinoprostone results in increased activity of PTGER2 protein] which results in increased chemical synthesis of Cyclic AMP (PMID 23526216)
- nickel sulfate promotes the reaction [[Dinoprostone results in increased activity of PTGER2 protein] which results in increased chemical synthesis of Cyclic AMP] (PMID 23526216)
- [Dinoprostone results in increased activity of PTGER4 protein] which results in increased chemical synthesis of Cyclic AMP (PMID 23526216)
- nickel sulfate promotes the reaction [[Dinoprostone results in increased activity of PTGER4 protein] which results in increased chemical synthesis of Cyclic AMP] (PMID 23526216)
- [cicaprost results in increased activity of PTGIR protein] which results in increased abundance of Cyclic AMP (PMID 11895442)
- PTHLH protein results in increased abundance of Cyclic AMP (PMID 10600786)
- [Pentoxifylline results in increased abundance of Cyclic AMP] results in increased abundance of [RAP1B protein binds to Guanosine Triphosphate] (PMID 21693435)
- SLC22A8 protein affects the transport of Cyclic AMP (PMID 11306713)
- [Fructose results in increased abundance of Cyclic AMP] which results in increased stability of SLC2A5 mRNA (PMID 12820898)
- 2-(2-chloro-4-iodophenylamino)-N-cyclopropylmethoxy-3,4-difluorobenzamide inhibits the reaction [[[Colforsin co-treated with Rolipram] results in increased abundance of Cyclic AMP] which results in increased expression of SOCS3 protein] (PMID 23782265)
- [[Colforsin co-treated with Rolipram] results in increased abundance of Cyclic AMP] which results in increased expression of SOCS3 protein (PMID 23782265)
- dorsomorphin inhibits the reaction [[[Colforsin co-treated with Rolipram] results in increased abundance of Cyclic AMP] which results in increased expression of SOCS3 protein] (PMID 23782265)
- WNT5A protein affects the reaction [[Medroxyprogesterone Acetate results in increased abundance of Cyclic AMP] which results in increased expression of SOD2 mRNA] (PMID 20685861)
- [SST protein co-treated with SSTR2 protein] inhibits the reaction [Colforsin results in increased chemical synthesis of Cyclic AMP] (PMID 22056254)
- [64Cu-CB-TE2A-Y3-TATE co-treated with SSTR2 protein] inhibits the reaction [Colforsin results in increased chemical synthesis of Cyclic AMP] (PMID 22056254)
- [Octopamine results in increased activity of TAAR1 protein] which results in increased abundance of Cyclic AMP (PMID 19725810)
- [phenethylamine results in increased activity of TAAR1 protein] which results in increased abundance of Cyclic AMP (PMID 19725810)
- [tryptamine results in increased activity of TAAR1 protein] which results in increased abundance of Cyclic AMP (PMID 19725810)
- [Tyramine results in increased activity of TAAR1 protein] which results in increased abundance of Cyclic AMP (PMID 19725810)
- Cyclic AMP inhibits the reaction [Lipopolysaccharides results in increased expression of TNF protein] (PMID 23566200)
- bisphenol A inhibits the reaction [[TSHB protein results in increased activity of TSHR protein] which results in increased abundance of Cyclic AMP] (PMID 19766106)
- [Cobalt binds to dipyrido(3,2-a-2',3'-c)phenazine binds to N-(2-hydroxybenzyl)glycine analog] inhibits the reaction [TSHB protein results in increased abundance of Cyclic AMP] (PMID 21072367)
- Diethylstilbestrol inhibits the reaction [[TSHB protein results in increased activity of TSHR protein] which results in increased abundance of Cyclic AMP] (PMID 19766106)
- Estradiol inhibits the reaction [[TSHB protein results in increased activity of TSHR protein] which results in increased abundance of Cyclic AMP] (PMID 19766106)
- Resveratrol inhibits the reaction [[TSHB protein results in increased activity of TSHR protein] which results in increased abundance of Cyclic AMP] (PMID 19766106)
- TSHB protein inhibits the reaction [NCGC 00229600 inhibits the reaction [TSHR protein results in increased abundance of Cyclic AMP]] (PMID 21123444)
- TSHB protein results in increased abundance of Cyclic AMP (PMID 21072367)
- [TSHB protein results in increased activity of TSHR protein] which results in increased abundance of Cyclic AMP (PMID 19766106)
- NCGC 00229600 inhibits the reaction [TSHR protein results in increased abundance of Cyclic AMP] (PMID 21123444)
- TSHR protein results in increased abundance of Cyclic AMP (PMID 21123444)
- [VIP protein binds to VIPR2 protein] which results in increased abundance of Cyclic AMP (PMID 7733904)
- WNT5A protein affects the reaction [Medroxyprogesterone Acetate results in increased abundance of Cyclic AMP] (PMID 20685861)

Effects on cell and tissue processes:
- [Colforsin results in increased activation of adenylate cyclase activity] which results in increased abundance of Cyclic AMP, in HEK293 Cells (PMID 27194477)
- [Dinoprostone results in increased activation of adenylate cyclase activity] which results in increased abundance of Cyclic AMP, in Epidermis, Cell Line, Tumor (PMID 12164941)
- Ketoconazole inhibits the reaction [[Dinoprostone results in increased activation of adenylate cyclase activity] which results in increased abundance of Cyclic AMP], in Epidermis, Cell Line, Tumor (PMID 12164941)
- Cyclic AMP results in increased activation of protein kinase A activity, in HEK293 Cells (PMID 29669941)
- Cyclic AMP results in increased activation of protein kinase A activity, in Cell-Free System (PMID 29669941)
- PRKACB protein mutant form inhibits the reaction [Cyclic AMP results in increased activation of protein kinase A activity], in HEK293 Cells (PMID 29669941)
- PRKACB protein mutant form inhibits the reaction [Cyclic AMP results in increased activation of protein kinase A activity], in Cell-Free System (PMID 29669941)
- [[GNAL protein results in increased susceptibility to Isoproterenol] which results in increased adenylate cyclase-activating adrenergic receptor signaling pathway] which results in increased abundance of Cyclic AMP, in HeLa Cells (PMID 15598656)
- [[GNAS protein results in increased susceptibility to Isoproterenol] which results in increased adenylate cyclase-activating adrenergic receptor signaling pathway] which results in increased abundance of Cyclic AMP, in HeLa Cells (PMID 15598656)
- [Isoproterenol results in increased adenylate cyclase-activating adrenergic receptor signaling pathway] which results in increased abundance of Cyclic AMP, in HeLa Cells (PMID 15598656)
- [3-(2-hydroxy-4-(1,1-dimethylheptyl)phenyl)-4-(3-hydroxypropyl)cyclohexanol results in increased activity of CNR1 protein] inhibits the reaction [[Colforsin results in increased cAMP biosynthetic process] which results in increased abundance of Cyclic AMP], in CHO Cells (PMID 29549157)
- [5F-CUMYL-PICA results in increased activity of CNR1 protein] inhibits the reaction [[Colforsin results in increased cAMP biosynthetic process] which results in increased abundance of Cyclic AMP], in CHO Cells (PMID 29549157)
- [AM 6527 results in increased activity of CNR1 protein] inhibits the reaction [[Colforsin results in increased cAMP biosynthetic process] which results in increased abundance of Cyclic AMP], in CHO Cells (PMID 29549157)
- [Colforsin results in increased cAMP biosynthetic process] which results in increased abundance of Cyclic AMP, in Neural Stem Cells, Cell Line, Tumor (PMID 20943775)
- [Dronabinol results in increased activity of CNR1 protein] inhibits the reaction [[Colforsin results in increased cAMP biosynthetic process] which results in increased abundance of Cyclic AMP], in CHO Cells (PMID 29549157)
- [Isoproterenol results in increased cAMP biosynthetic process] which results in increased abundance of Cyclic AMP, in Keratinocytes, Cell Line (PMID 11907180)
- [methyl 2-(1-(4-fluorobenzyl)-1H-indazole-3-carboxamido)-3-methylbutanoate analog results in increased activity of CNR1 protein] inhibits the reaction [[Colforsin results in increased cAMP biosynthetic process] which results in increased abundance of Cyclic AMP], in CHO Cells (PMID 29549157)
- [methyl 2-(1-(4-fluorobenzyl)-1H-indazole-3-carboxamido)-3-methylbutanoate results in increased activity of CNR1 protein] inhibits the reaction [[Colforsin results in increased cAMP biosynthetic process] which results in increased abundance of Cyclic AMP], in CHO Cells (PMID 29549157)
- [N-1-naphthalenyl-1-pentyl-1H-indazole-3-carboxamide results in increased activity of CNR1 protein] inhibits the reaction [[Colforsin results in increased cAMP biosynthetic process] which results in increased abundance of Cyclic AMP], in CHO Cells (PMID 29549157)
- [Nicotine results in increased cAMP biosynthetic process] which results in increased abundance of Cyclic AMP, in Neural Stem Cells, Cell Line, Tumor (PMID 20943775)
- [16,16-Dimethylprostaglandin E2 affects cAMP metabolic process] which results in increased abundance of Cyclic AMP, in Bronchi, Epithelial Cells, Cell Line, Transformed (PMID 39118833)
- [[1-Methyl-3-isobutylxanthine co-treated with tolfenamic acid] affects cAMP metabolic process] which results in increased abundance of Cyclic AMP, in Neutrophils, Cells, Cultured (PMID 8549643)
- 1-pentyl-3-(1-naphthoyl)indole affects the reaction [[[CNR1 protein affects the susceptibility to Colforsin] which affects cAMP metabolic process] which affects the abundance of Cyclic AMP], in CHO Cells (PMID 27527584)
- 1-pentyl-3-(1-naphthoyl)indole affects the reaction [[[CNR2 protein affects the susceptibility to Colforsin] which affects cAMP metabolic process] which affects the abundance of Cyclic AMP], in CHO Cells (PMID 27527584)
- 3-(1,1-dimethyl-heptyl)-1-hydroxy-9-methoxy-benzo(c)chromen-6-one inhibits the reaction [[[CNR2 protein affects the susceptibility to Colforsin] which affects cAMP metabolic process] which results in increased abundance of Cyclic AMP], in HEK293 Cells (PMID 30504240)
- [[3-(2-hydroxy-4-(1,1-dimethylheptyl)phenyl)-4-(3-hydroxypropyl)cyclohexanol binds to CNR1 protein] which affects cAMP metabolic process] which results in decreased abundance of Cyclic AMP, in COS Cells, Intracellular Space (PMID 27936172)
- [[3-(2-hydroxy-4-(1,1-dimethylheptyl)phenyl)-4-(3-hydroxypropyl)cyclohexanol binds to CNR2 protein] which affects cAMP metabolic process] which results in decreased abundance of Cyclic AMP, in COS Cells, Intracellular Space (PMID 27936172)
- 3-(2-hydroxy-4-(1,1-dimethylheptyl)phenyl)-4-(3-hydroxypropyl)cyclohexanol inhibits the reaction [[[CNR2 protein affects the susceptibility to Colforsin] which affects cAMP metabolic process] which results in increased abundance of Cyclic AMP], in HEK293 Cells (PMID 30504240)
- 3-(2-hydroxy-4-(1,1-dimethylheptyl)phenyl)-4-(3-hydroxypropyl)cyclohexanol inhibits the reaction [[Colforsin affects cAMP metabolic process] which results in increased abundance of Cyclic AMP], in HEK293 Cells (PMID 26398720)
- [[4-hydroxy-N-desmethyltamoxifen binds to CNR2 protein] which affects cAMP metabolic process] which results in increased abundance of Cyclic AMP, in COS Cells, Intracellular Space (PMID 27936172)
- 4-hydroxy-N-desmethyltamoxifen inhibits the reaction [[[3-(2-hydroxy-4-(1,1-dimethylheptyl)phenyl)-4-(3-hydroxypropyl)cyclohexanol binds to CNR1 protein] which affects cAMP metabolic process] which results in decreased abundance of Cyclic AMP], in COS Cells, Intracellular Space (PMID 27936172)
- 4-hydroxy-N-desmethyltamoxifen inhibits the reaction [[[3-(2-hydroxy-4-(1,1-dimethylheptyl)phenyl)-4-(3-hydroxypropyl)cyclohexanol binds to CNR2 protein] which affects cAMP metabolic process] which results in decreased abundance of Cyclic AMP], in COS Cells, Intracellular Space (PMID 27936172)
- 9-(tetrahydro-2-furyl)-adenine inhibits the reaction [[[Tetradecanoylphorbol Acetate co-treated with Cholera Toxin co-treated with 1-Methyl-3-isobutylxanthine] results in increased cAMP metabolic process] which results in increased abundance of Cyclic AMP], in Foreskin, Melanocytes, Cells, Cultured (PMID 29179997)
- Adenylyl Cyclase Inhibitors inhibits the reaction [[Resveratrol affects cAMP metabolic process] which results in increased abundance of Cyclic AMP], in Hep G2 Cells (PMID 25943029)
- [[afimoxifene binds to CNR2 protein] which affects cAMP metabolic process] which results in increased abundance of Cyclic AMP, in COS Cells, Intracellular Space (PMID 27936172)
- afimoxifene inhibits the reaction [[[3-(2-hydroxy-4-(1,1-dimethylheptyl)phenyl)-4-(3-hydroxypropyl)cyclohexanol binds to CNR1 protein] which affects cAMP metabolic process] which results in decreased abundance of Cyclic AMP], in COS Cells, Intracellular Space (PMID 27936172)
- afimoxifene inhibits the reaction [[[3-(2-hydroxy-4-(1,1-dimethylheptyl)phenyl)-4-(3-hydroxypropyl)cyclohexanol binds to CNR2 protein] which affects cAMP metabolic process] which results in decreased abundance of Cyclic AMP], in COS Cells, Intracellular Space (PMID 27936172)
- AM 281 inhibits the reaction [[[3-(2-hydroxy-4-(1,1-dimethylheptyl)phenyl)-4-(3-hydroxypropyl)cyclohexanol binds to CNR1 protein] which affects cAMP metabolic process] which results in decreased abundance of Cyclic AMP], in COS Cells, Intracellular Space (PMID 27936172)
- [anandamide affects cAMP metabolic process] which results in decreased abundance of Cyclic AMP, in Trophoblasts, Cell Line, Tumor, Intracellular Space (PMID 30610963)
- anandamide inhibits the reaction [[Colforsin affects cAMP metabolic process] which results in increased abundance of Cyclic AMP], in Trophoblasts, Cell Line, Tumor, Intracellular Space (PMID 30610963)
- arachidonyl dopamine inhibits the reaction [3-(2-hydroxy-4-(1,1-dimethylheptyl)phenyl)-4-(3-hydroxypropyl)cyclohexanol inhibits the reaction [[Colforsin affects cAMP metabolic process] which results in increased abundance of Cyclic AMP]], in HEK293 Cells (PMID 26398720)
- arachidonyl dopamine promotes the reaction [[Colforsin affects cAMP metabolic process] which results in increased abundance of Cyclic AMP], in HEK293 Cells (PMID 26398720)
- Atrazine inhibits the reaction [[Colforsin affects cAMP metabolic process] which results in increased abundance of Cyclic AMP], in Cumulus Cells, Cells, Cultured (PMID 28859905)
- Atrazine inhibits the reaction [[FSHB protein affects cAMP metabolic process] which results in increased abundance of Cyclic AMP], in Cumulus Cells, Cells, Cultured (PMID 28859905)
- [bifenthrin affects cAMP metabolic process] which results in decreased abundance of Cyclic AMP, in Adrenal Cortex, Cell Line, Tumor, Intracellular Space (PMID 34896276)
- [[CNR1 protein affects the susceptibility to Colforsin] which affects cAMP metabolic process] which affects the abundance of Cyclic AMP, in CHO Cells (PMID 27527584)
- [[CNR2 protein affects the susceptibility to Colforsin] which affects cAMP metabolic process] which affects the abundance of Cyclic AMP, in CHO Cells (PMID 27527584)
- [[CNR2 protein affects the susceptibility to Colforsin] which affects cAMP metabolic process] which results in increased abundance of Cyclic AMP, in HEK293 Cells (PMID 30504240)
- [Colforsin affects cAMP metabolic process] which results in increased abundance of Cyclic AMP, in Hep G2 Cells (PMID 25943029)
- [Colforsin affects cAMP metabolic process] which results in increased abundance of Cyclic AMP, in Cumulus Cells, Cells, Cultured (PMID 28859905)
- [Colforsin affects cAMP metabolic process] which results in increased abundance of Cyclic AMP, in Trophoblasts, Cell Line, Tumor, Intracellular Space (PMID 30610963)
